Pathway figure: Main signaling molecules involved in the communication between pollen tube and transmitting tract during its growth in this tissue, towards the ovule
Paper: Paving the Way for Fertilization: The Role of the Transmitting Tract. Ana Marta Pereira, et al. Int J Mol Sci. 2021 Mar;22(5):2603. PMC7961442, Figure 3

Caption: Main signaling molecules involved in the communication between pollen tube and transmitting tract during its growth in this tissue, towards the ovule. This image aims to focus mainly on the transmitting-tract-secreted signals, rather than on the signals generated by the pollen tube, well described in many reviews. TTS (transmitting-tissue-specific) is shown at the surface of the TT cells either still intact or being deglycosylated (scissors) by the growing PT. The glycosylated TTS is decreased after the arrival of the PTs in the TT, thereby establishing a gradient of increasing TTS glycosylation from the top to the bottom of the style. AGPs (arabinogalactan proteins) are also present in the TT cells and ECM and are thought to play essential roles in PT growth, by some signaling pathway which remains to be unraveled. AGPs are represented by the branched glycans acting as Ca2+ reservoirs (green dots), which are probably involved in Ca2+signaling pathways in the PT. LTP (lipid transfer protein) represents the SCA, stylar cysteine-rich adhesion molecule, secreted by the TT cells, forming an adhesive matrix with pectins between the PT and the TT surface. Chemocyanin is also shown, which has a chemotropic guidance effect on PTs by acting together with SCA. VGD1 (VANGUARD1) is a pectin methylesterase (PME) from the PT, acting on pectin demethyesterification and leading to TT cell wall loosening to facilitate PT growth, possibly by coordinated action with endopolygalacturonases. A GABA (γ-amino butyric acid) gradient created by male POP2 (POLLEN ON PISTIL 2), a GABA transaminase, is thought to provide cues for PT growth along the TT. Besides this, GABA may modulate Ca2+ channels from the PT, influencing the dynamic extracellular and intracellular Ca2+ gradient essential for PT growth along the pistil tissues. Also involved in Ca2+ gradient changes is D-serine from the pistil tissues, which induces Ca2+ permeable GLRs (glutamate receptor-like channels) at the PT tip. Created with BioRender.com(accessed on 25 February 2021).
